MNXR154596: Apolipoprotein N acyltransferase phosphatidylglycerol periplasm

Reaction: Lipoprotein acylated C161 (MNXM1093310) + 2-Acyl-sn-glycero-3-phosphoglycerol (n-C16:1) (MNXM3453) = apolipoprotein + Phosphatidylglycerol (dihexadec-9-enoyl, n-C16:1) (MNXM739991)
Not balanced or not checked.
Compounds:
- Lipoprotein acylated C161 (MNXM1093310; biggM:lpp161)
- 2-Acyl-sn-glycero-3-phosphoglycerol (n-C16:1) (MNXM3453; biggM:2agpg161)
- apolipoprotein (named as in the source reaction)
- Phosphatidylglycerol (dihexadec-9-enoyl, n-C16:1) (MNXM739991; biggM:pg161), C38H70O10P, charge -1, SMILES CCCCCCC=CCCCCCCCC(=O)OCC(COP(=O)([O-])OCC(O)CO)OC(=O)CCCCCCCC=CCCCCCC

The same reaction in each source database:
- BiGG ALPATG161pp (Apolipoprotein N acyltransferase phosphatidylglycerol periplasm): 2-Acyl-sn-glycero-3-phosphoglycerol (n-C16:1) + Lipoprotein acylated  C161 = Applipoprotein + Phosphatidylglycerol (dihexadec-9-enoyl, n-C16:1)
